Complex: Aromatase complex
Species: Homo sapiens
Database: CORUM
Description: Human aromatase (CYP19A1), an integral membrane hemeprotein of the endoplasmic reticulum, exhibits high substrate specificity in catalyzing the synthesis of estrogens from androgen precursors. Aromatase can exist in multiple oligomeric states in solution. For recombinant wild-type aromatase, the highest observed oligomeric state is a pentamer; however, the dimeric state seems to be the predominant state.
Synonyms: CYP19A1 homomer
Functions: endoplasmic reticulum membrane; estrogen biosynthetic process
Drugs: Using enzyme activity assays in HEK293 cells, it was shown that aminoglutethimide and letrozole inhibit the activity of the aromatase complex (PMID: 19470632). Using western analysis in MCF-7aro cells, it was shown that exemestane inhibits aromatase acitivity in cells by triggering the degradation the protein (PMID: 17079446). Using in vitro enzyme activity assays, it was shown that anastrozole inhibits the aromatase activity (8903429). It was shown that testolactone inhibits the aromatase activity (7083195).
Cell line: in vitro
Purification: cosedimentation through density gradient; molecular sieving; blue native page
Reference: PMID 23899247

Subunits (1):
- CYP19A1 (cytochrome P450 family 19 subfamily A member 1): Aromatase; 2 copies
